Clec7a: innate immunity interactions
Curated in InnateDB. Organism: Mus musculus.

- Lyn interacts with Clec7a (physical association). pull down, macrophage, ascites, PMID 18408006
- Mrc1 interacts with Clec7a (physical association). coimmunoprecipitation, macrophage, ascites, PMID 18373632
- RANBP9 interacts with Clec7a (physical association). two hybrid, PMID 16870151; pull down, PMID 16870151; coimmunoprecipitation, kidney cell line, PMID 16870151
- SYK interacts with Clec7a (physical association). pull down, B-cell lymphoma cell, PMID 15845454
- Syk interacts with Clec7a (physical association). pull down, macrophage, ascites, PMID 18200499; coimmunoprecipitation, B-cell lymphoma cell, PMID 15845454; pull down, macrophage, ascites, PMID 18408006; anti bait coimmunoprecipitation, macrophage, ascites, PMID 22689578
- Tlr2 interacts with Clec7a (physical association). coimmunoprecipitation, macrophage, ascites, PMID 18373632